# N6-hydroxylysine N-acetyltransferase
EC 2.3.1.102
Class: Transferases > Acyltransferases > Transferring groups other than aminoacyl groups
Systematic name: acetyl-CoA:N6-hydroxy-L-lysine 6-acetyltransferase
Also called: N6-hydroxylysine:acetyl CoA N6-transacetylase; N6-hydroxylysine acetylase; acetyl-CoA:6-N-hydroxy-L-lysine 6-acetyltransferase; N6-hydroxylysine O-acetyltransferase (incorrect)

Reaction
acetyl-CoA + N6-hydroxy-L-lysine = CoA + N6-acetyl-N6-hydroxy-L-lysine

Reactions in KEGG
Acetyl-CoA + N6-Hydroxy-L-lysine <=> CoA + N6-Acetyl-N6-hydroxy-L-lysine (R03168)

Substrates
acetyl-CoA; N6-hydroxy-L-lysine

Products
CoA; N6-acetyl-N6-hydroxy-L-lysine

Pathways
Biosynthesis of various other secondary metabolites (map00997)
Metabolic pathways (map01100)
Biosynthesis of secondary metabolites (map01110)
Microbial metabolism in diverse environments (map01120)

Comment
Involved in the synthesis of aerobactin from lysine in a strain of Escherichia coli.

Orthologs
acetyl CoA:N6-hydroxylysine acetyl transferase (iucB, K03896)

History
EC 2.3.1.102 created 1989

References
Coy M et al. Isolation and properties of N epsilon-hydroxylysine:acetyl coenzyme A N epsilon-transacetylase from Escherichia coli pABN11. Biochemistry 25:2485-9 (1986) PMID:3521734
de Lorenzo V et al. Aerobactin biosynthesis and transport genes of plasmid ColV-K30 in Escherichia coli K-12. J Bacteriol 165:570-8 (1986) PMID:2935523
